RPL17P7 (Homo sapiens): relations recorded in Comparative Toxicogenomics Database

RPL17P7 is affected by chloropicrin [PMID 26352163]; ethanol [PMID 29432896].